Pathway figure: Protective Effect of Eurotium cristatum Fermented Loose Dark Tea and Eurotium cristatum Particle on MAPK and PXR/AhR Signaling Pathways Induced by Electronic Cigarette Exposure in Mice
Paper: Protective Effect of Eurotium cristatum Fermented Loose Dark Tea and Eurotium cristatum Particle on MAPK and PXR/AhR Signaling Pathways Induced by Electronic Cigarette Exposure in Mice. Shuai Xu, et al. Nutrients. 2022 Jul;14(14):2843. PMC9318283, F9
Automatic matches of the figure's words to Homo sapiens gene names (unchecked): IL6, ECT, AHR
Automatic matches of the figure's words to Mus musculus gene names (unchecked): ap, Apk, Il6, Ecs, Ahr

Caption: Effect of ECP and ECT on MAPK signaling pathways in eCS-induced lung injury and PXR/AhR signaling pathway in eCS-induced liver injury in mice.
